Compound: Naphtho[2,3-e]pyrene
KEGG compound C19467
Also called: Dibenzo[de,qr]naphthacene

Properties
  Formula: C24H14
  Exact mass: 302.1096
  Mol weight: 302.368

Cross-references
  CAS: 193-09-9
  PubChem: 124490139
  ChEBI: 82499
